# NrdR regulon

Organism: Alteromonas macleodii 'Deep ecotype'
Source: RegPrecise 3
Regulator type: Transcription factor
Regulation mode: repressor
Size: 5 genes in 2 operons
Method: comparative genomics reconstruction; positions are relative to the first gene's start codon

Regulated operons:
Operon nrdG-nrdD
  Sites: ATACAACATATAGTGT at -94 (score 5); ACACAACATATAGTTA at -62 (score 4.8)
  nrdG (MADE_03883): Ribonucleotide reductase of class III (anaerobic), activating protein (EC 1.97.1.4)
  nrdD (MADE_03882): Ribonucleotide reductase of class III (anaerobic), large subunit (EC 1.17.4.2)
Operon nrdA-nrdB-yfaE
  Sites: CCACCAGATATTGGGT at -345 (score 4.9); CCTCACTATCTTGTGT at -313 (score 5.1)
  nrdA (MADE_02125): Ribonucleotide reductase of class Ia (aerobic), alpha subunit (EC 1.17.4.1)
  nrdB (MADE_02126): Ribonucleotide reductase of class Ia (aerobic), beta subunit (EC 1.17.4.1)
  yfaE (MADE_02127): Ferredoxin

Biological process: Deoxyribonucleotide biosynthesis
Effector: Deoxyribonucleotides
Regulator family: NrdR
Regulator locus tag: MADE_02986
Regulog: NrdR - Alteromonadales
